iML1515: Transport, Outer Membrane Porin (part 2 of 2)
Organism: Escherichia coli str. K-12 substr. MG1655
275 reactions and 8 genes.

- L-Methionine [extracellular space] <=> L-Methionine [periplasm]. L-methionine transport via diffusion (extracellular to periplasm), encoded by phoE [b0241] or ompF [b0929] or ompN [b1377] or ompC [b2215].
- D-Mannitol [extracellular space] <=> D-Mannitol [periplasm]. Mannitol transport via diffusion (extracellular to periplasm), encoded by ompN [b1377] or ompC [b2215] or phoE [b0241] or ompF [b0929].
- D-Glucose 6-phosphate [extracellular space] <=> D-Glucose 6-phosphate [periplasm]. Glucose 6-phosphate transport via diffusion (extracellular to periplasm), encoded by phoE [b0241] or ompF [b0929] or ompN [b1377] or ompC [b2215].
- Sodium [extracellular space] <=> Sodium [periplasm]. Sodium transport via diffusion (extracellular to periplasm), encoded by phoE [b0241] or ompF [b0929] or ompN [b1377] or ompC [b2215].
- Molybdate [extracellular space] <=> Molybdate [periplasm]. Molybdate transport via diffusion (extracellular to periplasm), encoded by phoE [b0241] or ompF [b0929] or ompN [b1377] or ompC [b2215].
- Nickel [extracellular space] <=> Nickel [periplasm]. Nickel transport via diffusion (extracellular to periplasm), encoded by phoE [b0241] or ompF [b0929] or ompN [b1377] or ompC [b2215].
- Nicotinate [extracellular space] <=> Nicotinate [periplasm]. Nicotinic acid transport via diffusion (extracellular to periplasm), encoded by phoE [b0241] or ompF [b0929] or ompN [b1377] or ompC [b2215].
- Ammonium [extracellular space] <=> Ammonium [periplasm]. Ammonia transport via diffusion (extracellular to periplasm), encoded by ompN [b1377] or ompC [b2215] or phoE [b0241] or ompF [b0929].
- Hydrogen peroxide [extracellular space] <=> Hydrogen peroxide [periplasm]. Hydrogen peroxide transport via diffusion (external), encoded by phoE [b0241] or ompF [b0929] or ompN [b1377] or ompC [b2215].
- Adenine [extracellular space] <=> Adenine [periplasm]. Adenine transport via diffusion (extracellular to periplasm), encoded by phoE [b0241] or ompF [b0929] or ompN [b1377] or ompC [b2215].
- Arsenite [extracellular space] <=> Arsenite [periplasm]. Arsenite transport via diffusion (extracellular to periplasm), encoded by phoE [b0241] or ompF [b0929] or ompN [b1377] or ompC [b2215].
- Agmatine [extracellular space] <=> Agmatine [periplasm]. Agmatine transport via diffusion (extracellular to periplasm), encoded by phoE [b0241] or ompF [b0929] or ompN [b1377] or ompC [b2215].
- L-Alanine [extracellular space] <=> L-Alanine [periplasm]. L-alanine transport via diffusion (extracellular to periplasm), encoded by phoE [b0241] or ompN [b1377] or ompC [b2215] or ompF [b0929].
- Beta-Alanine [extracellular space] <=> Beta-Alanine [periplasm]. Beta-alanine transport via diffusion (extracellular to periplasm), encoded by phoE [b0241] or ompF [b0929] or ompN [b1377] or ompC [b2215].
- D-Alanine [extracellular space] <=> D-Alanine [periplasm]. D-Alanine transport via diffusion (extracellular to periplasm), encoded by phoE [b0241] or ompF [b0929] or ompN [b1377] or ompC [b2215].
- 2(alpha-D-Mannosyl)-D-glycerate [extracellular space] <=> 2(alpha-D-Mannosyl)-D-glycerate [periplasm]. 2-O-alpha-mannosyl-D-glycerate transport via diffusion (extracellular to periplasm), encoded by phoE [b0241] or ompF [b0929] or ompN [b1377] or ompC [b2215].
- AMP [extracellular space] <=> AMP [periplasm]. AMP transport via diffusion (extracellular to periplasm), encoded by ompC [b2215] or phoE [b0241] or ompF [b0929] or ompN [b1377].
- D-Fructuronate [extracellular space] <=> D-Fructuronate [periplasm]. D-fructuronate transport via diffusion (extracellular), encoded by phoE [b0241] or ompF [b0929] or ompN [b1377] or ompC [b2215].
- L-Arabinose [extracellular space] <=> L-Arabinose [periplasm]. L-arabinose transport via diffusion (extracellular to periplasm), encoded by phoE [b0241] or ompF [b0929] or ompN [b1377] or ompC [b2215].
- L-Arginine [extracellular space] <=> L-Arginine [periplasm]. L-arginine transport via diffusion (extracellular to periplasm), encoded by phoE [b0241] or ompF [b0929] or ompN [b1377] or ompC [b2215].
- L-Ascorbate [extracellular space] <=> L-Ascorbate [periplasm]. L-ascorbate transport via diffusion (extracellular to periplasm), encoded by phoE [b0241] or ompF [b0929] or ompN [b1377] or ompC [b2215].
- (R)-Glycerate [extracellular space] <=> (R)-Glycerate [periplasm]. D-glycerate transport via diffusion (extracellular to periplasm), encoded by phoE [b0241] or ompF [b0929] or ompN [b1377] or ompC [b2215].
- Butyrate (n-C4:0) [extracellular space] <=> Butyrate (n-C4:0) [periplasm]. Butyrate transport via diffusion (extracellular to periplasm), encoded by phoE [b0241] or ompF [b0929] or ompN [b1377] or ompC [b2215].
- Choline [extracellular space] <=> Choline [periplasm]. Choline transport via diffusion (extracellular to periplasm), encoded by phoE [b0241] or ompF [b0929] or ompN [b1377] or ompC [b2215].
- S-Methyl-L-methionine [extracellular space] <=> S-Methyl-L-methionine [periplasm]. S-methyl-L-methionine transport via diffusion (extracellular to periplasm), encoded by phoE [b0241] or ompF [b0929] or ompN [b1377] or ompC [b2215].
- Iron (Fe3+) [extracellular space] <=> Iron (Fe3+) [periplasm]. Iron (III) transport via diffusion (extracellular to periplasm), encoded by phoE [b0241] or ompF [b0929] or ompN [b1377] or ompC [b2215].
- Magnesium [extracellular space] <=> Magnesium [periplasm]. Magnesium (Mg+2) transport via diffusion (extracellular to periplasm), encoded by phoE [b0241] or ompF [b0929] or ompN [b1377] or ompC [b2215].
- Zinc [extracellular space] <=> Zinc [periplasm]. Zinc (Zn+2) transport via diffusion (extracellular to periplasm), encoded by phoE [b0241] or ompF [b0929] or ompN [b1377] or ompC [b2215].
- Cadmium [extracellular space] <=> Cadmium [periplasm]. Cadmium (Cd+2) transport via diffusion (extracellular to periplasm), encoded by phoE [b0241] or ompF [b0929] or ompN [b1377] or ompC [b2215].
- CO2 [extracellular space] <=> CO2 [periplasm]. CO2 transport via diffusion (extracellular to periplasm), encoded by phoE [b0241] or ompF [b0929] or ompN [b1377] or ompC [b2215].
- L-Carnitine [extracellular space] <=> L-Carnitine [periplasm]. L-carnitine transport via diffusion (extracellular to periplasm), encoded by phoE [b0241] or ompF [b0929] or ompN [b1377] or ompC [b2215].
- Co2+ [extracellular space] <=> Co2+ [periplasm]. Cobalt (Co+2) transport via diffusion (extracellular to periplasm), encoded by phoE [b0241] or ompF [b0929] or ompN [b1377] or ompC [b2215].
- Deoxyinosine [extracellular space] <=> Deoxyinosine [periplasm]. Deoxyinosine transport via diffusion (extracellular to periplasm), encoded by phoE [b0241] or ompF [b0929] or ompN [b1377] or ompC [b2215].
- DIMP C10H12N4O7P [extracellular space] <=> DIMP C10H12N4O7P [periplasm]. DIMP transport via diffusion (extracellular to periplasm), encoded by phoE [b0241] or ompF [b0929] or ompN [b1377] or ompC [b2215].
- Dimethyl sulfide [extracellular space] <=> Dimethyl sulfide [periplasm]. Dimethyl sulfide transport via diffusion (extracellular to periplasm), encoded by phoE [b0241] or ompF [b0929] or ompN [b1377] or ompC [b2215].
- Cytosine [extracellular space] <=> Cytosine [periplasm]. Cytosine transport via diffusion (extracellular to periplasm), encoded by phoE [b0241] or ompF [b0929] or ompN [b1377] or ompC [b2215].
- Cyanate [extracellular space] <=> Cyanate [periplasm]. Cyanate transport via diffusion (extracellular to periplasm), encoded by ompC [b2215] or phoE [b0241] or ompF [b0929] or ompN [b1377].
- Mercury charged 2 [extracellular space] <=> Mercury charged 2 [periplasm]. Mercury (Hg+2) transport via diffusion (extracellular to periplasm), encoded by phoE [b0241] or ompF [b0929] or ompN [b1377] or ompC [b2215].
- Xanthosine [extracellular space] <=> Xanthosine [periplasm]. Xanthosine transport via diffusion (extracellular to periplasm), encoded by phoE [b0241] or ompF [b0929] or ompN [b1377] or ompC [b2215].
- L-Cysteine [extracellular space] <=> L-Cysteine [periplasm]. L-cysteine transport via diffusion (extracellular to periplasm), encoded by phoE [b0241] or ompF [b0929] or ompN [b1377] or ompC [b2215].
- Cytidine [extracellular space] <=> Cytidine [periplasm]. Cytidine transport via diffusion (extracellular to periplasm), encoded by phoE [b0241] or ompF [b0929] or ompN [b1377] or ompC [b2215].
- L-alanine-D-glutamate-meso-2,6-diaminoheptanedioate-D-alanine [extracellular space] <=> L-alanine-D-glutamate-meso-2,6-diaminoheptanedioate-D-alanine [periplasm]. LalaDgluMdapDala (pentapeptide) transport via diffusion (extracellular to periplasm), encoded by phoE [b0241] or ompF [b0929] or ompN [b1377] or ompC [b2215].
- Dihydroxyacetone [extracellular space] <=> Dihydroxyacetone [periplasm]. Dihydroxyacetone transport via diffusion (extracellular to periplasm), encoded by phoE [b0241] or ompF [b0929] or ompN [b1377] or ompC [b2215].
- Ethanol [extracellular space] <=> Ethanol [periplasm]. Ethanol transport via diffusion (extracellular to periplasm), encoded by phoE [b0241] or ompF [b0929] or ompN [b1377] or ompC [b2215].
- Decanoate (n-C10:0) [extracellular space] <=> Decanoate (n-C10:0) [periplasm]. Decanoate transport via diffusion (extracellular to periplasm), encoded by phoE [b0241] or ompF [b0929] or ompN [b1377] or ompC [b2215].
- Acetoacetate [extracellular space] <=> Acetoacetate [periplasm]. Acetoacetate transport via diffusion (extracellular to periplasm), encoded by phoE [b0241] or ompF [b0929] or ompN [b1377] or ompC [b2215].
- Deoxyguanosine [extracellular space] <=> Deoxyguanosine [periplasm]. Deoxyguanosine transport via diffusion (extracellular to periplasm), encoded by phoE [b0241] or ompF [b0929] or ompN [b1377] or ompC [b2215].
- Hydrogen sulfide [extracellular space] <=> Hydrogen sulfide [periplasm]. H2s transport via diffusion (extracellular to periplasm), encoded by ompN [b1377] or ompC [b2215] or phoE [b0241] or ompF [b0929].
- Tyramine [extracellular space] <=> Tyramine [periplasm]. Tyramine transport via diffusion (extracellular to periplasm), encoded by phoE [b0241] or ompF [b0929] or ompN [b1377] or ompC [b2215].
- CMP [extracellular space] <=> CMP [periplasm]. CMP transport via diffusion (extracellular to periplasm), encoded by phoE [b0241] or ompF [b0929] or ompN [b1377] or ompC [b2215].
- DUMP [extracellular space] <=> DUMP [periplasm]. DUMP transport via diffusion (extracellular to periplasm), encoded by phoE [b0241] or ompF [b0929] or ompN [b1377] or ompC [b2215].
- Xanthosine 5'-phosphate [extracellular space] <=> Xanthosine 5'-phosphate [periplasm]. XMP transport via diffusion (extracellular to periplasm), encoded by phoE [b0241] or ompF [b0929] or ompN [b1377] or ompC [b2215].
- L-alanine-D-glutamate-meso-2,6-diaminoheptanedioate [extracellular space] <=> L-alanine-D-glutamate-meso-2,6-diaminoheptanedioate [periplasm]. LalaDgluMdap (tripeptide) transport via diffusion (extracellular to periplasm), encoded by phoE [b0241] or ompF [b0929] or ompN [b1377] or ompC [b2215].
- N-Acetyl-D-glucosamine(anhydrous)N-Acetylmuramic acid [extracellular space] <=> N-Acetyl-D-glucosamine(anhydrous)N-Acetylmuramic acid [periplasm]. GlcNAc-anhMurNAc transport via diffusion (extracellular to periplasm), encoded by phoE [b0241] or ompF [b0929] or ompN [b1377] or ompC [b2215].
- Formaldehyde [extracellular space] <=> Formaldehyde [periplasm]. Formaldehyde transport via diffusion (extracellular to periplasm), encoded by phoE [b0241] or ompF [b0929] or ompN [b1377] or ompC [b2215].
- Copper [extracellular space] <=> Copper [periplasm]. Copper (Cu+2) transport via diffusion (extracellular to periplasm), encoded by ompN [b1377] or ompC [b2215] or phoE [b0241] or ompF [b0929].
- Chloride [extracellular space] <=> Chloride [periplasm]. Chloride (Cl-1) transport via diffusion (extracellular to periplasm), encoded by phoE [b0241] or ompF [b0929] or ompN [b1377] or ompC [b2215].
- D-Cysteine [extracellular space] <=> D-Cysteine [periplasm]. D-cysteine transport via diffusion (extracellular to periplasm), encoded by phoE [b0241] or ompF [b0929] or ompN [b1377] or ompC [b2215].
- GMP [extracellular space] <=> GMP [periplasm]. GMP transport via diffusion (extracellular to periplasm), encoded by ompC [b2215] or phoE [b0241] or ompF [b0929] or ompN [b1377].
- IMP [extracellular space] <=> IMP [periplasm]. IMP transport via diffusion (extracellular to periplasm), encoded by phoE [b0241] or ompF [b0929] or ompN [b1377] or ompC [b2215].
- Sn-Glycero-3-phospho-1-inositol [extracellular space] <=> Sn-Glycero-3-phospho-1-inositol [periplasm]. Glycero-3-phospho-1-inositol transport via diffusion (extracellular to periplasm), encoded by phoE [b0241] or ompF [b0929] or ompN [b1377] or ompC [b2215].
- Glycerophosphoglycerol [extracellular space] <=> Glycerophosphoglycerol [periplasm]. Glycerophoglycerol transport via diffusion (extracellular to periplasm), encoded by phoE [b0241] or ompF [b0929] or ompN [b1377] or ompC [b2215].
- Sn-Glycero-3-phosphoethanolamine [extracellular space] <=> Sn-Glycero-3-phosphoethanolamine [periplasm]. Glycero-3-phosphoethanolamine transport via diffusion (extracellular to periplasm), encoded by ompF [b0929] or ompN [b1377] or ompC [b2215] or phoE [b0241].
- Sn-Glycero-3-phosphocholine [extracellular space] <=> Sn-Glycero-3-phosphocholine [periplasm]. Glycero-3-phosphocholine transport via diffusion (extracellular to periplasm), encoded by phoE [b0241] or ompF [b0929] or ompN [b1377] or ompC [b2215].
- UMP [extracellular space] <=> UMP [periplasm]. UMP transport via diffusion (extracellular to periplasm), encoded by ompF [b0929] or ompN [b1377] or ompC [b2215] or phoE [b0241].
- D-Glucose 1-phosphate [extracellular space] <=> D-Glucose 1-phosphate [periplasm]. D-glucose 1-phosphate transport via diffusion, encoded by phoE [b0241] or ompF [b0929] or ompN [b1377] or ompC [b2215].
- Shikimate [extracellular space] <=> Shikimate [periplasm]. Shikimate transport via diffusion (extracellular to periplasm), encoded by phoE [b0241] or ompF [b0929] or ompN [b1377] or ompC [b2215].
- Manganese [extracellular space] <=> Manganese [periplasm]. Manganese (Mn+2) transport via diffusion (extracellular to periplasm), encoded by phoE [b0241] or ompF [b0929] or ompN [b1377] or ompC [b2215].
- Alpha-D-Galactose 1-phosphate [extracellular space] <=> Alpha-D-Galactose 1-phosphate [periplasm]. D-galactose 1-phosphate transport via diffusion (extracellular to periplasm), encoded by phoE [b0241] or ompF [b0929] or ompN [b1377] or ompC [b2215].
- Superoxide anion [extracellular space] <=> Superoxide anion [periplasm]. Superoxide anion transport via diffusion (extracellular to periplasm), encoded by ompN [b1377] or ompC [b2215] or phoE [b0241] or ompF [b0929].
- L-Homoserine [extracellular space] <=> L-Homoserine [periplasm]. L-homoserine transport via diffusion (extracellular to periplasm), encoded by phoE [b0241] or ompF [b0929] or ompN [b1377] or ompC [b2215].
- Sulfur dioxide [extracellular space] <=> Sulfur dioxide [periplasm]. SO2 transport via diffusion (extracellular to periplasm), encoded by phoE [b0241] or ompF [b0929] or ompN [b1377] or ompC [b2215].
- DAMP [extracellular space] <=> DAMP [periplasm]. DAMP transport via diffusion (extracellular to periplasm), encoded by phoE [b0241] or ompF [b0929] or ompN [b1377] or ompC [b2215].
- DCMP [extracellular space] <=> DCMP [periplasm]. DCMP transport via diffusion (extracellular to periplasm), encoded by phoE [b0241] or ompF [b0929] or ompN [b1377] or ompC [b2215].
- DGMP [extracellular space] <=> DGMP [periplasm]. DGMP transport via diffusion (extracellular to periplasm), encoded by phoE [b0241] or ompF [b0929] or ompN [b1377] or ompC [b2215].
- DTMP [extracellular space] <=> DTMP [periplasm]. DTMP transport via diffusion (extracellular to periplasm), encoded by phoE [b0241] or ompF [b0929] or ompN [b1377] or ompC [b2215].
- O-Acetyl-L-serine [extracellular space] <=> O-Acetyl-L-serine [periplasm]. O-Acetyl-L-serine transport via diffusion (extracellular to periplasm), encoded by ompN [b1377] or ompC [b2215] or phoE [b0241] or ompF [b0929].
- D-Alanyl-D-alanine [extracellular space] <=> D-Alanyl-D-alanine [periplasm]. D-alanyl-D-alanine (DalaDala) transport via diffusion (extracellular to periplasm), encoded by phoE [b0241] or ompF [b0929] or ompN [b1377] or ompC [b2215].
- L-Malate [extracellular space] <=> L-Malate [periplasm]. Malate transport via diffusion (extracellular to periplasm), encoded by phoE [b0241] or ompF [b0929] or ompN [b1377] or ompC [b2215].
- Nitrate [extracellular space] <=> Nitrate [periplasm]. Nitrate transport via diffusion (extracellular to periplasm), encoded by ompN [b1377] or phoE [b0241] or ompF [b0929] or ompC [b2215].
- D-Ribose [extracellular space] <=> D-Ribose [periplasm]. Ribose transport via diffusion (extracellular to periplasm), encoded by phoE [b0241] or ompF [b0929] or ompN [b1377] or ompC [b2215].
- Thiamin [extracellular space] <=> Thiamin [periplasm]. Thiamine transport via diffusion (extracellular to periplasm), encoded by phoE [b0241] or ompF [b0929] or ompN [b1377] or ompC [b2215].
- L-Xylulose [extracellular space] <=> L-Xylulose [periplasm]. L-xylulose transport via diffusion (extracellular to periplasm), encoded by phoE [b0241] or ompF [b0929] or ompN [b1377] or ompC [b2215].
- D-Allose [extracellular space] <=> D-Allose [periplasm]. Allose transport via diffusion (extracellular to periplasm), encoded by ompF [b0929] or phoE [b0241] or ompN [b1377] or ompC [b2215].
- 3,4-Dihydroxyphenylacetaldehyde [extracellular space] <=> 3,4-Dihydroxyphenylacetaldehyde [periplasm]. Dihydroxyphenylacetaldehyde transport via diffusion (extracellular to periplasm), encoded by phoE [b0241] or ompF [b0929] or ompN [b1377] or ompC [b2215].
- L-Proline [extracellular space] <=> L-Proline [periplasm]. L-proline transport via diffusion (extracellular to periplasm), encoded by ompN [b1377] or ompC [b2215] or phoE [b0241] or ompF [b0929].
- 2,3-diaminopropionate [extracellular space] <=> 2,3-diaminopropionate [periplasm]. 2,3-diaminopropionate transport via diffusion, encoded by phoE [b0241] or ompF [b0929] or ompN [b1377] or ompC [b2215].
- Guanosine [extracellular space] <=> Guanosine [periplasm]. Guanosine transport via diffusion (extracellular to periplasm), encoded by phoE [b0241] or ompF [b0929] or ompN [b1377] or ompC [b2215].
- D-Sorbitol [extracellular space] <=> D-Sorbitol [periplasm]. D-sorbitol transport via diffusion (extracellular to periplasm), encoded by phoE [b0241] or ompF [b0929] or ompN [b1377] or ompC [b2215].
- Formate [extracellular space] <=> Formate [periplasm]. Formate transport via diffusion (extracellular to periplasm), encoded by phoE [b0241] or ompF [b0929] or ompN [b1377] or ompC [b2215].
- D-Glucose [extracellular space] <=> D-Glucose [periplasm]. Glucose transport via diffusion (extracellular to periplasm), encoded by phoE [b0241] or ompF [b0929] or ompN [b1377] or ompC [b2215].
- 2-Oxoglutarate [extracellular space] <=> 2-Oxoglutarate [periplasm]. Alpha-ketoglutarate transport via diffusion (extracellular to periplasm), encoded by phoE [b0241] or ompF [b0929] or ompN [b1377] or ompC [b2215].
- Allantoin [extracellular space] <=> Allantoin [periplasm]. Allantoin transport via diffusion (extracellular to periplasm), encoded by phoE [b0241] or ompF [b0929] or ompN [b1377] or ompC [b2215].
- L-Asparagine [extracellular space] <=> L-Asparagine [periplasm]. L-asparagine transport via diffusion (extracellular to periplasm), encoded by phoE [b0241] or ompF [b0929] or ompN [b1377] or ompC [b2215].
- Propanal [extracellular space] <=> Propanal [periplasm]. Propanal transport via diffusion (extracellular to periplasm), encoded by phoE [b0241] or ompF [b0929] or ompN [b1377] or ompC [b2215].
- Calcium [extracellular space] <=> Calcium [periplasm]. Calcium (Ca+2) transport via diffusion (extracellular to periplasm) (EC 3.6.3.8), encoded by phoE [b0241] or ompF [b0929] or ompN [b1377] or ompC [b2215].
- Cu+ [extracellular space] <=> Cu+ [periplasm]. Copper (Cu+1) transport via diffusion (extracellular to periplasm), encoded by phoE [b0241] or ompF [b0929] or ompN [b1377] or ompC [b2215].
- (R)-Propane-1,2-diol [extracellular space] <=> (R)-Propane-1,2-diol [periplasm]. (R)-Propane-1,2-diol transport via diffusion (extracellular to periplasm), encoded by phoE [b0241] or ompF [b0929] or ompN [b1377] or ompC [b2215].
- L-Prolinylglycine [extracellular space] <=> L-Prolinylglycine [periplasm]. L-Prolinylglycine transport via diffusion (extracellular to periplasm), encoded by phoE [b0241] or ompF [b0929] or ompN [b1377] or ompC [b2215].
- D-Fructose 6-phosphate [extracellular space] <=> D-Fructose 6-phosphate [periplasm]. Fructose 6-phosphate transport via diffusion (extracellular to periplasm), encoded by phoE [b0241] or ompF [b0929] or ompN [b1377] or ompC [b2215].
- D-Glucosamine 6-phosphate [extracellular space] <=> D-Glucosamine 6-phosphate [periplasm]. D-glucosamine 6-phosphate transport via diffusion (extracellular to periplasm), encoded by phoE [b0241] or ompF [b0929] or ompN [b1377] or ompC [b2215].
- Cys Gly [extracellular space] <=> Cys Gly [periplasm]. L-Cysteinylglycine transport via diffusion (extracellular to periplasm), encoded by phoE [b0241] or ompF [b0929] or ompN [b1377] or ompC [b2215].
- Oxidized glutathione [extracellular space] <=> Oxidized glutathione [periplasm]. Glutathione (ox) transport via diffusion (extracellular to periplasm), encoded by phoE [b0241] or ompF [b0929] or ompN [b1377] or ompC [b2215].
- Reduced glutathione [extracellular space] <=> Reduced glutathione [periplasm]. Glutathione transport via diffusion (extracellular to periplasm), encoded by phoE [b0241] or ompF [b0929] or ompN [b1377] or ompC [b2215].
- L-Galactonate [extracellular space] <=> L-Galactonate [periplasm]. L-galactonate transport via diffusion (extracellular to periplasm), encoded by ompC [b2215] or ompN [b1377] or ompF [b0929] or phoE [b0241].
- D-Malate [extracellular space] <=> D-Malate [periplasm]. D-Malate transport via diffusion (extracellular to periplasm), encoded by ompN [b1377] or ompC [b2215] or phoE [b0241] or ompF [b0929].
- Orotate [extracellular space] <=> Orotate [periplasm]. Orotate transport via diffusion (extracellular to periplasm), encoded by ompN [b1377] or ompF [b0929] or ompC [b2215] or phoE [b0241].
- 5-Dehydro-D-gluconate [extracellular space] <=> 5-Dehydro-D-gluconate [periplasm]. 5-Dehydro-D-gluconate transport via diffusion (extracellular to periplasm), encoded by ompN [b1377] or phoE [b0241] or ompF [b0929] or ompC [b2215].
- Tungstate [extracellular space] <=> Tungstate [periplasm]. Tungstate transport via diffusion (extracellular to periplasm), encoded by ompF [b0929] or ompC [b2215] or ompN [b1377] or phoE [b0241].
- 5-Methylthio-D-ribose [extracellular space] <=> 5-Methylthio-D-ribose [periplasm]. 5-Methylthio-D-ribose transport via proton diffusion (extracellular to periplasm), encoded by ompN [b1377] or ompF [b0929] or ompC [b2215] or phoE [b0241].
- Propionate (n-C3:0) [extracellular space] <=> Propionate (n-C3:0) [periplasm]. Propionate transport via diffusion, encoded by phoE [b0241] or ompN [b1377] or ompF [b0929] or ompC [b2215].
- Psicoselysine [extracellular space] <=> Psicoselysine [periplasm]. Psicoselysine transporter via diffusion (extracellular), encoded by ompF [b0929] or ompC [b2215] or ompN [b1377] or phoE [b0241].
- Thymine [extracellular space] <=> Thymine [periplasm]. Thymine transport via diffusion (extracellular to periplasm), encoded by phoE [b0241] or ompN [b1377] or ompC [b2215] or ompF [b0929].
- L-alanine-D-glutamate [extracellular space] <=> L-alanine-D-glutamate [periplasm]. L-alanyl-D-glutamate transport via diffusion (extracellular to periplasm), encoded by ompC [b2215] or ompN [b1377] or phoE [b0241] or ompF [b0929].
- 3-Hydroxypropanoate [extracellular space] <=> 3-Hydroxypropanoate [periplasm]. 3-hydroxypropionate transport via diffusion (extracellular to periplasm), encoded by ompN [b1377] or ompF [b0929] or ompC [b2215] or phoE [b0241].
- Minocycline [extracellular space] <=> Minocycline [periplasm]. Minocycline transport via diffusion (extracellular to periplasm), encoded by ompN [b1377] or phoE [b0241] or ompF [b0929] or ompC [b2215].
- Doxorubicin [extracellular space] <=> Doxorubicin [periplasm]. Doxorubicin transport via diffusion (extracellular to periplasm), encoded by ompF [b0929] or ompC [b2215] or ompN [b1377] or phoE [b0241].
- Selenate [extracellular space] <=> Selenate [periplasm]. Selenate transport via diffusion (extracellular to periplasm), encoded by ompN [b1377] or ompF [b0929] or ompC [b2215] or phoE [b0241].
- Methanol [extracellular space] <=> Methanol [periplasm]. Methanol transport via diffusion (extracellular to periplasm), encoded by ompF [b0929] or ompN [b1377] or ompC [b2215] or phoE [b0241].
- Tetracycline [extracellular space] <=> Tetracycline [periplasm]. Tetracycline transport via diffusion (extracellular to periplasm), encoded by ompF [b0929] or phoE [b0241] or ompN [b1377] or ompC [b2215].
- Chloramphenicol [extracellular space] <=> Chloramphenicol [periplasm]. Chloramphenicol transport via diffusion (extracellular to periplasm), encoded by ompC [b2215] or ompF [b0929] or ompN [b1377] or phoE [b0241].
- L-alanine-L-glutamate [extracellular space] <=> L-alanine-L-glutamate [periplasm]. L-alanyl-L-glutamate transport via diffusion (extracellular to periplasm), encoded by ompN [b1377] or phoE [b0241] or ompF [b0929] or ompC [b2215].
- Selenite [extracellular space] <=> Selenite [periplasm]. Selenite transport via diffusion (extracellular to periplasm), encoded by ompN [b1377] or ompF [b0929] or ompC [b2215] or phoE [b0241].
- D-tartrate [extracellular space] <=> D-tartrate [periplasm]. D-tartrate transport via diffusion (extracellular to periplasm), encoded by ompN [b1377] or ompC [b2215] or phoE [b0241] or ompF [b0929].
- Biotin [extracellular space] <=> Biotin [periplasm]. Biotin transport via diffusion (extracellular to periplasm), encoded by ompC [b2215] or ompN [b1377] or phoE [b0241] or ompF [b0929].
- Arbutin [extracellular space] => Arbutin [periplasm]. Arbutin transport via diffusion (extracellular to periplasm), encoded by ompC [b2215] or ompF [b0929] or ompN [b1377] or phoE [b0241].
- Pyridoxal [extracellular space] <=> Pyridoxal [periplasm]. Pyridoxal transport via diffusion (extracellular), encoded by ompC [b2215] or ompF [b0929] or ompN [b1377] or phoE [b0241].
- Pyridoxine [extracellular space] <=> Pyridoxine [periplasm]. Pyridoxine transport via diffusion (extracellular), encoded by ompC [b2215] or ompF [b0929] or ompN [b1377] or phoE [b0241].
- D-Xylonate [extracellular space] <=> D-Xylonate [periplasm]. D-xylonate transport via diffusion (extracellular), encoded by ompN [b1377] or ompF [b0929] or ompC [b2215].
- Pyridoxamine [extracellular space] <=> Pyridoxamine [periplasm]. Pyridoxamine transport via diffusion (extracellular), encoded by ompC [b2215] or ompF [b0929] or ompN [b1377] or phoE [b0241].
- Pseudouridine [extracellular space] <=> Pseudouridine [periplasm]. Pseudouridine transport via diffusion (extracellular to periplasm), encoded by ompF [b0929] or ompN [b1377] or ompC [b2215] or phoE [b0241].
- N,N'-diacetylchitobiose [extracellular space] <=> N,N'-diacetylchitobiose [periplasm]. Chitobiose transport via diffusion (extracellular to periplasm), encoded by ompC [b2215] or ompF [b0929] or ompN [b1377] or phoE [b0241] or chiP [b0681].
- D-Carnitine [extracellular space] <=> D-Carnitine [periplasm]. D-carnitine transport via diffusion (extracellular to periplasm), encoded by ompN [b1377] or ompC [b2215] or phoE [b0241] or ompF [b0929].
- Urate [extracellular space] <=> Urate [periplasm]. Uric acid transport, encoded by ompC [b2215] or phoE [b0241] or ompF [b0929] or ompN [b1377].
- Fluoride [periplasm] <=> Fluoride [extracellular space]. Fluoride transport via diffusion, encoded by phoE [b0241] or ompF [b0929] or ompC [b2215] or ompN [b1377].
- L Cystine [extracellular space] <=> L Cystine [periplasm]. L cystine transport via diffusion extracellular to periplasm, encoded by ompF [b0929] or phoE [b0241] or ompN [b1377] or ompC [b2215].
- Fusidic acid [extracellular space] <=> Fusidic acid [periplasm]. Fusidic acid transport via diffusion (extracellular to periplasm), encoded by ompC [b2215] or ompF [b0929] or ompN [b1377] or phoE [b0241].
- Quinate [extracellular space] <=> Quinate [periplasm]. Quinate transport via diffusion (extracellular to periplasm), encoded by ompC [b2215] or ompN [b1377] or phoE [b0241] or ompF [b0929].